MetaCyc pathway: paspaline biosynthesis

6 reactions in ModelSEED biochemistry, ordered through shared intermediates.

1. rxn01486 | trans,trans-Farnesyl-diphosphate:isopentenyl-diphosphate farnesyltranstransferase | Isopentenyldiphosphate + Farnesyldiphosphate => PPi + Geranylgeranyl diphosphate | EC 2.5.1.29
2. rxn40172 | unnamed reaction | Geranylgeranyl diphosphate + Indoleglycerol phosphate => PPi + Glyceraldehyde3-phosphate + 3-Geranylgeranylindole
3. rxn40173 | 3-geranylgeranylindole,NADPH:oxygen oxidoreductase (10,11-epoxidizing) | NADPH + O2 + H+ + 3-Geranylgeranylindole => H2O + NADP + 10,11-Epoxy-3-geranylgeranylindole
4. rxn40175 | unnamed reaction | 10,11-Epoxy-3-geranylgeranylindole => Emindole SB
5. rxn40174 | emindole-SB,NADPH:oxygen oxidoreductase (14,15-epoxidizing) | NADPH + O2 + H+ + Emindole SB => H2O + NADP + 14,15-Epoxyemindole SB
6. rxn40176 | unnamed reaction | 14,15-Epoxyemindole SB <=> Paspaline

Classes: Secondary Metabolite Biosynthesis

Contains: geranylgeranyl diphosphate biosynthesis